Operon: greB
Species: Escherichia coli K-12 MG1655
Database: RegulonDB 14.5
Location: 3536812-3537288, forward strand
Promoter sequences: the transcription start is the capital letter

Genes in order:
1. greB (b3406): transcription elongation factor GreB

Transcription units:
- greB; repressed by Nac. Weak evidence.
